Graph model for the role of SR-A3 in protecting against MAFLD through the XIAP/PTEN/AKT axis
SR-A3 suppresses AKT activation to protect against MAFLD by inhibiting XIAP-mediated PTEN degradation. Pingping Lai, et al. Nat Commun. 2025;16(NA). PMC11897346, F7

SR-A3 effectively blocks XIAP-mediated ubiquitination and degradation of PTEN by promoting protein degradation of the E3 ubiquitin ligase XIAP. Mechanistically, PTEN can significantly improve metabolic disorders such as insulin resistance, impaired glucose tolerance, dyslipidemia and MAFLD by inhibiting the overactivation of AKT and lipid synthesis pathway regulated by its downstream transcription factor SREBP1c. In contrast, in the SR-A3-deficient state, XIAP protein stability is significantly enhanced and its E3 ubiquitin ligase activity can promote the ubiquitination and degradation of PTEN, which in turn leads to aberrant activation of the AKT pathway and increased SREBP1c-mediated de novo lipid synthesis. This cascade ultimately exacerbates pathological processes such as insulin resistance, abnormal glucose metabolism, dyslipidemia and MAFLD

Automatic matches of the figure's words to Homo sapiens gene names (unchecked): XIAP, PTEN, MTOR
